MBNL1: pathway-derived functional interactions
Reactome functional interaction network. Organism: Homo sapiens.

MBNL1 is acted on by [expression control] EP300, STAT3.